Organism: Homo sapiens

Regulation collected from pathway and interaction resources:
1. CDK1 (Cyclin-dependent kinase 1) acts on [this gene product] [HPRD, NetworKIN, PhosphoSite, iPTMnet; PMID 17570479]
2. EGR1 (Early growth response protein 1) induces transcription of [this gene product] [ExTRI, PAZAR, TRRUST, DoRothEA confidence A; PMID 19747485]
3. ESR1 (Estrogen receptor) regulates transcription of [this gene product] [HTRIdb; PMID 18414489]
4. FOXP3 (Forkhead box protein P3) regulates transcription of [this gene product] [HTRIdb; PMID 20554955]
5. SP1 (Transcription factor Sp1) induces transcription of [this gene product] [ARACNe-GTEx, ExTRI, TRRUST, DoRothEA confidence A; PMID 19747485]
6. Transcription factors without a cited paper, each regulates transcription of [this gene product]: E2F4 [PAZAR, ReMap, RegNetwork, TRED, DoRothEA confidence A]
7. hsa-miR-139 targets the mRNA of [this gene product] [miRTarBase; PMID 31516562]
8. Phosphorylation at Ser424 by CDK1 [HPRD, PhosphoSite]
9. Binding partners, no direction known: ABL1 [DOMINO, HINT, SPIKE; PMID 17474147, 19789182]; AKAP8L [BioGRID, HPRD, SPIKE; PMID 11034899, 12538639, 12950172, 16713569]; BANF1 [HINT, HPRD, Lit-BM-17, SPIKE; PMID 10393804, 22399800, 16713569]; FYN [DOMINO, SPIKE; PMID 17474147]; LMNA [BioGRID, HINT, HPRD, IntAct, Lit-BM-17, SPIKE; PMID 12475961, 10984438, 16247757, 24623722, 26496610, 29568061, 19727227, 22412018, 24927568, 16713569]; LMNB1 [HINT, HPRD, Lit-BM-17, SPIKE; PMID 26496610, 8324822, 9490046, 16713569]; NCK1 [DOMINO, SPIKE; PMID 17474147]; RB1 [HPRD, SPIKE; PMID 12475961, 16713569]; SGTA [HPRD, KEGG, SPIKE; PMID 2158125, 16713569]; USP7 [HINT, HPRD, Lit-BM-17, SPIKE; PMID 26496610, 36243803, 16713569]

Intercellular roles and location: intracellular, transmembrane, transmembrane predicted

Target: TMPO
Identifier: P42166
Protein name: Lamina-associated polypeptide 2, isoform alpha